A mathematical model


Rules and equations
- solpb = sqrt(Ftot^2 - Atot * Ftot * 2 + Ftot * Kd * 2 + Atot^2 + Atot * Kd * 2 + Kd^2) * 0.5
- solp1 = solpa + solpb
- solp2 = solpa - solpb
- QA0 = {QA1 if QAF1 > 0 and QF1 > 0 and QA1 > 0; otherwise QA2}
- QF0 = {QF1 if QAF1 > 0 and QF1 > 0 and QA1 > 0; otherwise QF2}
- QAF0 = {QAF1 if QAF1 > 0 and QF1 > 0 and QA1 > 0; otherwise QAF2}
- CheckA = A + AF
- CheckF = AF + F
- A = QA0
- F = QF0
- AF = QAF0
- QA1 = Atot - solp1
- QA2 = Atot - solp2
- QF1 = Ftot - solp1
- QF2 = Ftot - solp2
- QAF1 = solp1
- QAF2 = solp2
- solpa = (Ftot + Atot + Kd) * 0.5

Parameters
Atot = 600 uM; Kd = 0.0162 uM; Ftot = 540 uM

This is Equil2bind_0 (Physiome JSim model).



MODEL MUNBER: 0430 MODEL NAME: Equil2bind SHORT DESCRIPTION: Two solutes, with given total concentrations, Atot and Ftot, bind with an equilibrium dissociation constant of Kd. The result gives the concentrations of A, F, and AF after equilibration. Check affirms totals. END of Equil2bind DETAILED DESCRIPTION: Equilibration calculation used in Barta et al (2000) Barta E, Sideman S, and Bassingthwaighte JB. Facilitated diffusion and membrane permeation of fatty acid in albumin solutions. Ann Biomed Eng 28: 331-345, 2000.
COMMENT: Choosing Kd = 330 gives F = AF = 270 with ATot 600 and Ftot 540 uM. Choosing Kd = 240 gives A = AF = 270 with ATot 600 and Ftot 540 uM.
SHORTCOMINGS/GENERAL COMMENTS: - Specific inadequacies or next level steps
KEY WORDS: fatty acid binding, Equilibrium dissociation constant, albumin, modeling tools
REFERENCES: Barta E, Sideman S, and Bassingthwaighte JB. Facilitated diffusion and membrane permeation of fatty acid in albumin solutions. Ann Biomed Eng 28: 331-345, 2000.
REVISION HISTORY: Original Author : JBB Date: 190814 = 14aug2019 Revised by: Date:19apr10 : description of revision
When citing JSim please use this reference: Butterworth E, Jardine BE, Raymond GM, Neal ML, Bassingthwaighte JB. JSim, an open-source modeling system for data analysis [v3; ref status: indexed, http://f1000r.es/3n0] F1000Research 2014, 2:288 (doi: 10.12688/f1000research.2-288.v3)